Pathway: L-fucose degradation
Organism: Escherichia coli O7:K1 (strain IAI39 / ExPEC)

Class: Carbohydrate degradation

Sub-pathway: L-lactaldehyde and glycerone phosphate from L-fucose
Step 1 of 3: L-fucose isomerase, gene fucI (ECIAI39_3224), UniProt B7NVV0, EC 5.3.1.25
  L-fucose = L-fuculose [RHEA:17233]
  Cofactors: Mn(2+)
  Location: Cytoplasm
  Function: Converts the aldose L-fucose into the corresponding ketose L-fuculose.
  Evidence for the pathway: by sequence model
